Organism: Marinobacter nauticus (strain ATCC 700491 / DSM 11845 / VT8) (Marinobacter aquaeolei)

Member: tRNA-cytidine(32) 2-sulfurtransferase, gene ttcA (Maqu_1793), UniProt A1U1K6, EC 2.8.1.-
  cytidine(32) in tRNA + S-sulfanyl-L-cysteinyl-[cysteine desulfurase] + AH2 + ATP => 2-thiocytidine(32) in tRNA + L-cysteinyl-[cysteine desulfurase] + A + AMP + diphosphate + H(+) [RHEA:57048]
  Cofactors: Mg(2+), [4Fe-4S] cluster
  Location: Cytoplasm
  Evidence for the pathway: by sequence model

Pathway: tRNA modification in Marinobacter nauticus (strain ATCC 700491 / DSM 11845 / VT8) (Marinobacter aquaeolei).
